Organism: Escherichia coli K-12
EC: 4.2.1.17

## Reactions catalysed
Crotonoyl-CoA + Water => (3S)-3-hydroxyacyl-CoA 
(2E)-5-Methylhexa-2,4-dienoyl-CoA + Water => 3-Hydroxy-5-methylhex-4-enoyl-CoA
Water + 5-Carboxy-2-pentenoyl-CoA => (3S)-3-Hydroxyadipyl-CoA
a trans-2-enoyl-CoA  => Water + (3S)-3-hydroxyacyl-CoA 
(3S)-3-hydroxyacyl-CoA  + NAD => NADH + Hydrogen Ion + a 3-oxoacyl-CoA 
Crotonoyl-CoA => Water + 3-Hydroxybutyryl-CoA
3-Hydroxybutyryl-CoA + NAD => NADH + Hydrogen Ion + Acetoacetyl-CoA
(2E)-Decenoyl-CoA => Water + 3-Hydroxydecanoyl-CoA
3-Hydroxydecanoyl-CoA + NAD => NADH + Hydrogen Ion + 3-Oxodecanoyl-CoA
(2E)-Hexenoyl-CoA => 3-Hydroxyhexanoyl-CoA + Water
3-Hydroxyhexanoyl-CoA + NAD => NADH + Hydrogen Ion + 3-Oxohexanoyl-CoA
(2E)-Dodecenoyl-CoA => Water + 3-Hydroxydodecanoyl-CoA
3-Hydroxydodecanoyl-CoA + NAD => NADH + Hydrogen Ion + 3-Oxododecanoyl-CoA
(2E)-Tetradecenoyl-CoA => Water + 3-Hydroxytetradecanoyl-CoA
3-Hydroxytetradecanoyl-CoA + NAD => NADH + Hydrogen Ion + 3-Oxotetradecanoyl-CoA
(2E)-Octenoyl-CoA => Water + 3-Hydroxyoctanoyl-CoA
3-Hydroxyoctanoyl-CoA + NAD => NADH + Hydrogen Ion + 3-Oxooctanoyl-CoA
(2E)-Hexadecenoyl-CoA => Water + 3-Hydroxyhexadecanoyl-CoA
3-Hydroxyhexadecanoyl-CoA + NAD => NADH + Hydrogen Ion + 3-Oxohexadecanoyl-CoA
(2E)-Octadecenoyl-CoA => 3-Hydroxyoctadecanoyl-CoA + Water
3-Hydroxyoctadecanoyl-CoA + NAD => NADH + Hydrogen Ion + 3-Oxooctadecanoyl-CoA
(2E)-Octadecenoyl-CoA => Water + 3-hydroxyoctadecanoyl-CoA
3-hydroxyoctadecanoyl-CoA + NAD => NADH + Hydrogen Ion + 3-Oxooctadecanoyl-CoA

## Function
Catalyzes the reversible conversion of enzymatically produced 2,3-dehydroadipyl-CoA into 3-hydroxyadipyl-CoA.

Enzyme or complex: enoyl-CoA hydratase (2,3-dehydroadipyl-CoA hydratase, paaF, UniProt P76082)